Slc25a12 (MGI:MGI:1926080)
Organism: Mus musculus
Type: Gene Ontology causal activity model

Annotated activities:
- Slc25a12 acts causally upstream of or within malate-aspartate shuttle (occurs in heart) [PMID 17213189]
Other statements:
- Slc25a12 (located in mitochondrial inner membrane) [PMID 14701727]
- Slc25a12 (located in mitochondrion (part of heart)) [PMID 17213189]
- Slc25a12 (located in mitochondrion) [PMID 14701727]